MNXR157709: Galactolipid galactosyltransferase(18:1(9Z)/16:1(9Z))

Reaction: 1,2-Diacyl-sn-glycerol(14:0/16:1(9Z)) + Digalactosyldiacylglycerol (1-(9Z)-octadecenoyl,2-(9Z)-hexadecenoyl, 18:1(9Z)/16:1(9Z)) = 1,2-Diacyl-3-O-galactosyl-sn-glycerol(14:0/16:1(9Z)) + Monogalactosyldiacylglycerol (1-(9Z)-octadecenoyl,2-(9Z)-hexadecenoyl, 18:1(9Z)/16:1(9Z))
Not balanced or not checked.

The same reaction in each source database:
- BiGG GGGT_OLE_HDE_2_h (Galactolipid galactosyltransferase(18:1(9Z)/16:1(9Z))): Digalactosyldiacylglycerol (1-(9Z)-octadecenoyl,2-(9Z)-hexadecenoyl, 18:1(9Z)/16:1(9Z)) + 1,2-Diacyl-sn-glycerol(14:0/16:1(9Z)) = Monogalactosyldiacylglycerol (1-(9Z)-octadecenoyl,2-(9Z)-hexadecenoyl, 18:1(9Z)/16:1(9Z)) + 1,2-Diacyl-3-O-galactosyl-sn-glycerol(14:0/16:1(9Z))
